1,4-Dihydroxy-2-naphthoyl-CoA (cpd11217) in ModelSEED biochemistry

formula C32H38N7O19P3S, charge -4, mass 950.0; SMILES CC(C)(COP(=O)([O-])OP(=O)([O-])OC[C@H]1O[C@@H](n2cnc3c(N)ncnc32)[C@H](O)[C@@H]1OP(=O)([O-])[O-])[C@@H](O)C(=O)NCCC(=O)NCCSC(=O)c1cc(O)c2ccccc2c1O; InChIKey PYTINLGPKDJURZ-HSJNEKGZSA-J

Synonyms: 1,4-dihydroxy-2-naphthoate-CoA; 1,4-dihydroxy-2-naphthoyl-CoA tetraanion; 1,4-dihydroxy-2-naphthoyl-coenzyme A(4-); 3'-phosphonatoadenosine 5'-{3-[(3R)-4-{[3-({2-[(1,4-dihydroxy-2-naphthoyl)sulfanyl]ethyl}amino)-3-oxopropyl]amino}-3-hydroxy-2,2-dimethyl-4-oxobutyl]diphosphate}; DHNA-CoA

KEGG C15547; MetaCyc CPD-9925; ChEBI 58897

Formed in:
- H+ + Succinylbenzoyl-CoA => H2O + 1,4-Dihydroxy-2-naphthoyl-CoA (rxn05024, EC 4.1.3.36)
- 1,4-Dihydroxy-2-naphthoyl-CoA [inside] <=> 1,4-Dihydroxy-2-naphthoyl-CoA [outside] (rxn32930)
Consumed in:
- H2O + 1,4-Dihydroxy-2-naphthoyl-CoA => CoA + H+ + 1-4-Dihydroxy-2-naphthoate (rxn05023, EC 3.1.2.28)